CBNRA (cpd24742) in ModelSEED biochemistry

formula C22H31O4, charge -1, mass 360.0; SMILES CCCCCc1cc(O)c(C/C=C(/C)CCC=C(C)C)c(O)c1C(=O)[O-]; InChIKey SEEZIOZEUUMJME-VBKFSLOCSA-M

Synonyms: 3-[(2Z)-3,7-dimethylocta-2,6-dien-1-yl]-2,4-dihydroxy-6-pentylbenzoate; cannabinerolate; cannabinerolate anion; cannabinerolate(1-); cannabinerolic acid

MetaCyc CPD-7175; ChEBI 66961

Formed in:
- Neryl diphosphate + 2,4-dihydroxy-6-pentylbenzoic acid => PPi + CBNRA (rxn24485, EC 2.5.1.-)
- 2 H+ + 5-hydroxy-2-methyl-2-(4-methylpent-3-enyl)-7-pentyl-chromene-6-carboxylic acid => CBNRA (rxn24489, EC 1.3.-.-)
Consumed in:
- CBNRA => 2 H+ + Cannabidiolic acid (rxn24488, EC 1.3.-.-)
- Acceptor + CBNRA <=> 5-hydroxy-2-methyl-2-(4-methylpent-3-enyl)-7-pentyl-chromene-6-carboxylic acid + Donor-H2 (rxn44963)
- O2 + CBNRA => H2O2 + Cannabidiolic acid (rxn48246)
- O2 + CBNRA => H2O2 + 1-hydroxy-6,6,9-trimethyl-3-pentyl-6a,7,8,10a-tetrahydro-6H-benzo[c]chromene-2-carboxylic acid (rxn50268)
- CBNRA + Sulfur-Acceptors <=> 2 H+ + 5-hydroxy-2-methyl-2-(4-methylpent-3-enyl)-7-pentyl-chromene-6-carboxylic acid + Donor-H2 (rxn56195)